MNXR149944: rxn947_r

Reaction: sitosterol (MNXM1371567) + NADP(+) (MNXM5) = H(+) (MNXM1) + isofucosterol (MNXM737160) + NADPH (MNXM738702)
Mass and charge balanced.
Compounds:
- sitosterol (MNXM1371567; chebi:27693), C29H50O, charge 0, SMILES CC[C@H](CC[C@@H](C)[C@H]1CC[C@H]2[C@@H]3CC=C4C[C@@H](O)CC[C@]4(C)[C@H]3CC[C@]12C)C(C)C
- NADP(+) (MNXM5; chebi:58349), C21H25N7O17P3, charge -3, SMILES NC(=O)C1=CC=C[N+]([C@@H]2O[C@H](COP(=O)([O-])OP(=O)([O-])OC[C@H]3O[C@@H](N4C=NC5=C4N=CN=C5N)[C@H](OP(=O)([O-])[O-])[C@@H]3O)[C@@H](O)[C@H]2O)=C1
- H(+) (MNXM1; mnx:PROTON), H, charge 1, SMILES [H+]
- isofucosterol (MNXM737160; chebi:28604), C29H48O, charge 0, SMILES C/C=C(/CC[C@@H](C)[C@H]1CC[C@H]2[C@@H]3CC=C4C[C@@H](O)CC[C@]4(C)[C@H]3CC[C@]12C)C(C)C
- NADPH (MNXM738702; chebi:57783), C21H26N7O17P3, charge -4, SMILES NC(=O)C1=CN([C@@H]2O[C@H](COP(=O)([O-])OP(=O)([O-])OC[C@H]3O[C@@H](N4C=NC5=C4N=CN=C5N)[C@H](OP(=O)([O-])[O-])[C@@H]3O)[C@@H](O)[C@H]2O)C=CC1
EC numbers: 1.3.1.-; 1.3.1.72 (Delta(24)-sterol reductase); 1.3.1.M20

The same reaction in each source database:
- KEGG R07488: Isofucosterol + NADPH + H+ <=> beta-Sitosterol + NADP+
- MetaCyc RXN-20132: sitosterol + NADP+ <= isofucosterol + NADPH + H+
- ModelSEED rxn32309 (rxn947_r): NADPH + H+ + delta5-Avenasterol = NADP + Sitosterol
